EC 1.14.11.B2: [histone-H3]-lysine-4-demethylase (BRENDA)
Reaction: protein N6,N6-dimethyl-L-lysine4 + 2-oxoglutarate + O2 = protein N6-methyl-L-lysine4 + succinate + formaldehyde + CO2
Class: Oxidoreductases > Acting on paired donors, with incorporation or reduction of molecular oxygen > With 2-oxoglutarate as one donor, and incorporation of one atom of oxygen into each donor
Synonyms: AOF1, AOF2, At2g34880, BHC110, CG33182, CG33185, dJMJD2(1), dJMJD2(1)/CG15835, dJMJD2(2), dJMJD2(2)/CG33182, Fbxl10, G9A/KMT1C, GLP/KMT1D, H3K4 demethylase, H3K4 demethylase lysine-specific demethylase 5A, H3K4-specific demethylase, H3K4me2/1 histone demethylase, H3K4me3 demethylase, H3K4me3 histone demethylase, H3K4me3/2 histone demethylase, H3K9 demethylase, H3K9me2 methylase, H3K9me3 methylase, histone demethylase, histone H3 lysine 4 demethylase, histone H3 lysine-4 demethylase, histone H3-K4 demethylase, histone H3K4 demethylase, histone H3K9/H3K36 trimethyldemethylase, histone lysine demethylase, histone lysine demethylase 5 family, histone-H3K4-specific demethylase, Jarid1a, JARID1B, JARID1C, Jhd2, Jhdm1b/Kdm2b, JMJ15, JMJ703, JmjC+N histone demethylase, JMJD2A, JMJD2B, JMJD2C, Jmjd2c histone demethylase, jumonji AT rich interactive domain 1B, Jumonji demethylase, KDK5B, KDM1, KDM1A, KDM5, KDM5A, KDM5B, KDM5C, KDM5D, KIAA0601, Lid, little imaginal discs, LSD1, LSD1 demethylase, LSD1 H3 demethylase, LSD1/KDM1A, lysine demethylase, lysine-specific demethylase 1, lysine-specific demethylase 1A, Lysine-specific demethylase SE14, lysine-specific demethylase-1, More, Os03g0151300, p110b, PfJmjC1, PLU-1, PLU1, RBP2, RBR-2, retinoblastoma binding protein 2, SE14, SMCX, Suv(Var)3-9/KMT1, [histone-H3]-lysine-4-demethylase